Ortholog: methanol dehydrogenase (cytochrome c) subunit 1
KEGG ortholog K14028
Symbol: mdh1, mxaF
EC: 1.1.2.7

## Reactions catalysed
  Methanol + 2 Ferricytochrome cL <=> Formaldehyde + 2 Ferrocytochrome cL + 2 H+ (R01146)
  Ethanol + 2 Ferricytochrome cL <=> Acetaldehyde + 2 Ferrocytochrome cL + 2 H+ (R09127)
  2-Chloroethanol + 2 Ferricytochrome cL <=> Chloroacetaldehyde + 2 Ferrocytochrome cL + 2 H+ (R09128)
  Primary alcohol + 2 Ferricytochrome cL <=> Aldehyde + 2 Ferrocytochrome cL + 2 H+ (R10713)

## Pathways
  Glycolysis / Gluconeogenesis (map00010)
  Pyruvate metabolism (map00620)
  Chloroalkane and chloroalkene degradation (map00625)
  Methane metabolism (map00680)
  Metabolic pathways (map01100)
  Biosynthesis of secondary metabolites (map01110)
  Microbial metabolism in diverse environments (map01120)
  Carbon metabolism (map01200)

## Modules
  Methane oxidation, methanotroph, methane => formaldehyde (M00174)

## Functional classification
  Enzymes > 1. Oxidoreductases > 1.1  Acting on the CH-OH group of donors > 1.1.2  With a cytochrome as acceptor > 1.1.2.7  methanol dehydrogenase (cytochrome c)

## Cross-references
  GO: 0052930

## References
  Anderson DJ et al. Nucleotide sequence of the Methylobacterium extorquens AM1 moxF and moxJ genes involved in methanol oxidation. Gene 90:173-6 (1990) PMID:2116368
  Cox JM et al. The interaction of methanol dehydrogenase and its electron acceptor, cytochrome cL in methylotrophic bacteria. Biochim Biophys Acta 1119:97-106 (1992) PMID:1311606
  Blake CC et al. The active site of methanol dehydrogenase contains a disulphide bridge between adjacent cysteine residues. Nat Struct Biol 1:102-5 (1994) PMID:7656012
